Disease: Hyperekplexia
KEGG disease H00769
Also called: Startle disease
Category: Nervous system disease

Hyperekplexia, also known as startle disease, is a paroxysmal neurological disorder caused by defects in glycinergic neurotransmission. Hyperekplexia is characterized by neonatal hypertonia and an exaggerated startle reflex in response to acoustic or tactile stimuli. Genetic analysis has revealed mutations in genes for several postsynaptic proteins involved in orchestrating glycinergic neurotransmission, including the glycine receptor (GlyR) alpha1 and beta subunits.

Genes
(HKPX1) GLRA1 (glycine receptor alpha 1)
(HKPX2) GLRB (glycine receptor beta)
(HKPX3) SLC6A5 (solute carrier family 6 member 5)
(HKPX4) ATAD1 (ATPase family AAA domain containing 1)

Pathways
Neuroactive ligand signaling (hsa04082)
Neuroactive ligand-receptor interaction (hsa04080)
Synaptic vesicle cycle (hsa04721)

Networks
Neuroactive ligand signaling (nt06544)

Subgroups
Hyperekplexia and epilepsy

Classification
Human diseases in ICD-11 classification > 20 Developmental anomalies > LD90  Conditions with disorders of intellectual development as a relevant clinical feature
Pathway-based classification of diseases > Signal transduction > nt06544  Neuroactive ligand signaling

Cross-references
ICD-11: LD90.Y
MeSH: D016750
OMIM: 149400 614619 614618 618011

References
Harvey RJ et al. The genetics of hyperekplexia: more than startle! Trends Genet 24:439-47 (2008) doi:10.1016/j.tig.2008.06.005
Davies JS et al. The glycinergic system in human startle disease: a genetic screening approach. Front Mol Neurosci 3:8 (2010) doi:10.3389/fnmol.2010.00008
